ZNF735 (Homo sapiens): relations recorded in Comparative Toxicogenomics Database

ZNF735 is affected by benzo[a]pyrene [PMID 27901495]; sodium arsenite [PMID 25879800].